ABCG8: pathway-derived functional interactions
Reactome functional interaction network. Organism: Homo sapiens.

- ABCG8 is functionally linked, without direction, to [same complex] ABCG5.